Pathway figure: Study on the Molecular Mechanism of the Herbal Couple Sparganii Rhizoma-Curcumae Rhizoma in the Treatment of Lung Cancer Based on Network Pharmacology
Paper: Study on the Molecular Mechanism of the Herbal Couple Sparganii Rhizoma-Curcumae Rhizoma in the Treatment of Lung Cancer Based on Network Pharmacology. Shuying Dai, et al. Evid Based Complement Alternat Med. 2021;2021:6664489. PMC8235983, F5
Automatic matches of the figure's words to Homo sapiens gene names (unchecked): TNF, DEK, MYC, ATM, TH, UNG, APP, KY

Caption: KEGG enrichment analysis. (a) Selected pathway results of the KEGG enrichment analysis; (b) P53 signaling pathway.
